Biosynthesis of sambutoxin in Fusarium commune

Organism: Fusarium commune (NCBI taxon 249398)
Biosynthetic class: PKS; NRPS, Type I
Locus: BCHB01000008.1, positions 1971642-1994750. Evidence linking the locus to the compound: Heterologous expression; Gene expression correlated with compound production
Annotation: completeness unknown, quality questionable, entry retired (Missing gene annotations).

Compounds
sambutoxin: SMILES CCC(C)CC(C)/C=C(\C)/[C@H]1[C@@H](CC[C@H](O1)C2=C(C(=CN(C2=O)C)C3=CC=C(C=C3)O)O)C; database ids npatlas:NPA015617

Assembly line
Module Unk01 on smbA (NRPS type1): adenylation selecting phenylalanine [Structure-based inference; Heterologous expression]

References: PMID 34581588, doi:10.1021/acs.orglett.1c02836